ModelSEED biochemistry: EC 6.6.1

8 reactions.

rxn02733 | Magnesium-protoporphyrin IX chelatase | H2O + ATP + Mg + Protoporphyrin <=> ADP + Phosphate + 3 H+ + Mg-protoporphyrin IX | EC 6.6.1.1; KEGG R03877; MetaCyc RXN1F-20; BiGG MPML; also called Mg-chelatase; Mg-protoporphyrin IX magnesio-lyase; Mg-protoporphyrin IX magnesium-lyase; magnesium chelatase
rxn26518 | Mg-protoporphyrin IX magnesio-lyase | H2O + ATP + Mg + Protoporphyrin <=> ADP + Phosphate + 3 H+ + Mg-protoporphyrin IX | EC 6.6.1.1; KEGG R03877; MetaCyc RXN1F-20; BiGG MPML; also called Magnesium-protoporphyrin IX chelatase; Mg-chelatase; Mg-protoporphyrin IX magnesium-lyase; magnesium chelatase; obsolete duplicate of rxn02733, rxn38537, rxn38538, rxn38539
rxn34013 | Mg Chelatase | H2O + ATP + Protoporphyrin + Mg <=> ADP + Phosphate + 2 H+ + Mg-protoporphyrin IX | EC 6.6.1.1; not balanced as written (CPDFORMERROR)
rxn38537 | RXN1F-20.e | H2O + ATP + Mg + Protoporphyrin <=> ADP + Phosphate + 3 H+ + Mg-protoporphyrin IX | EC 6.6.1.1; KEGG R03877; MetaCyc RXN1F-20; BiGG MPML; also called Magnesium-protoporphyrin IX chelatase; Mg-chelatase; Mg-protoporphyrin IX magnesio-lyase; Mg-protoporphyrin IX magnesium-lyase; obsolete duplicate of rxn02733, rxn26518, rxn38538, rxn38539
rxn38538 | RXN1F-20.m | H2O + ATP + Mg + Protoporphyrin <=> ADP + Phosphate + 3 H+ + Mg-protoporphyrin IX | EC 6.6.1.1; KEGG R03877; MetaCyc RXN1F-20; BiGG MPML; also called Magnesium-protoporphyrin IX chelatase; Mg-chelatase; Mg-protoporphyrin IX magnesio-lyase; Mg-protoporphyrin IX magnesium-lyase; obsolete duplicate of rxn02733, rxn26518, rxn38537, rxn38539
rxn38539 | RXN1F-20.n | H2O + ATP + Mg + Protoporphyrin <=> ADP + Phosphate + 3 H+ + Mg-protoporphyrin IX | EC 6.6.1.1; KEGG R03877; MetaCyc RXN1F-20; BiGG MPML; also called Magnesium-protoporphyrin IX chelatase; Mg-chelatase; Mg-protoporphyrin IX magnesio-lyase; Mg-protoporphyrin IX magnesium-lyase; obsolete duplicate of rxn02733, rxn26518, rxn38537, rxn38538
rxn03542 | hydrogenobyrinic-acid-a,c-diamide:cobalt cobalt-ligase (ADP-forming) | H2O + ATP + Co2+ + Hydrogenobyrinate diamide <=> ADP + Phosphate + 2 H+ + Cob(II)yrinate diamide | EC 6.6.1.2; KEGG R05227; MetaCyc R342-RXN; BiGG COCHL; also called CobNCobST; CobNST; cobaltochelatase; hydrogenobyrinic acid a,c-diamide cobaltochelatase; not balanced as written (MI:-:1/H:-1|CI:-2)
rxn10476 | hydrogenobyrinic-acid-a,c-diamide:cobalt cobalt-ligase (ADP-forming) | H2O + ATP + Co2+ + Hydrogenobyrinate diamide <=> ADP + Phosphate + 2 H+ + Cob(II)yrinate diamide | EC 6.6.1.2; KEGG R05227; MetaCyc R342-RXN; BiGG COCHL; also called CobNCobST; CobNST; cobaltochelatase; hydrogenobyrinic acid a,c-diamide cobaltochelatase; not balanced as written (MI:-:1/H:-1|CI:-2); obsolete duplicate of rxn03542